A KEGG ortholog group

Name of this ortholog: uncharacterized protein
KEGG ortholog K07162
